Lipoprotein biosynthesis (N-acyl transfer) in Vibrio cholerae serotype O1 (strain ATCC 39315 / El Tor Inaba N16961)

Class: Protein modification

Member: Apolipoprotein N-acyltransferase, gene lnt (VC_0958), UniProt Q9KTE4, EC 2.3.1.269
  N-terminal S-1,2-diacyl-sn-glyceryl-L-cysteinyl-[lipoprotein] + a glycerophospholipid = N-acyl-S-1,2-diacyl-sn-glyceryl-L-cysteinyl-[lipoprotein] + a 2-acyl-sn-glycero-3-phospholipid + H(+) [RHEA:48228]
  Location: Cell inner membrane; Multi-pass membrane protein
  Evidence for the pathway: by sequence model
